Curated chemical-gene interactions, Comparative Toxicogenomics Database (part 1 of 16)
Organism: Mus musculus

The compound deficiency results in increased expression of mRNA:
- Abtb2, Acadsb, Aebp2, Afap1, Agrn, Akap12, Ank2, Ank3, Ankrd17, Anln, Ap1m1, Ap2a1, Apc, Aqp1, Arf4, Arhgap31, Arhgap32, Atp2b4, Atp5mk, Atxn2, Bcor, Bgn, Bod1l, Bptf, Brd4, Cab39, Cadm2, Cald1, Camk2g, Camk2n2, Canx, Ca8, Ccdc88a, Ccnd2, Cdc34, Cdh1, Cdkl5, Cdkn2d, Cds2, Cenpf, Cenpi, Cherp, Chordc1, Chrna4, CK137956, Cks2, Cltc, Col18a1, Col1a1, Col1a2, Col3a1, Col4a6, Col5a2, Col8a1, Creld1, Cs, Cspg4, Ctnnbip1, Cwf19l2, Cybrd1, Dip2c, Dlg1, Dmac2, Dop1b, Dst, Eif3a, Eif4g1, Epm2aip1, Fasn, Fbln2, Fbrsl1, Foxc2, Fxr1, Gfra4, Glrx5, Gnb2, Gpc1, Gpr26, Gse1, Hapln1, Heatr1, Hmgcl, Hnrnpa3, Hs6st1, Hs6st3, Hsp90b1, Hspg2, Ide, Igsf3, Itih5, Jak1, Jazf1, Ktn1, Lclat1, Ldlrad3, Limch1, Lin7c, Lrch2, Lrfn3, Lrig1, Lrpprc, Lrrc8d, Lsamp, Mag, Mbp, Mettl8, Mipep, Mir692-1, Mmp14, Mtmr6, Naa35, Naf1, Ncstn, Ndufb4, Nfia, Nfkbia, Nhsl1, Nid1, Nisch, Nova2, Pcm1, Pdcd6ip, Pde4a, Pdgfra, Pdzd8, Pgls, Pgrmc1, Pik3ca, Plcb1, Plcd3, Plp1, Plxnb2, Pml, Polr2e, Ppa1, Ppp1r12a, Ppp4r3a, Prrc2c, Psmd12, Ptbp2, Ptpn12, Rabgap1, Rasgrf1, Rbm25, Rbpms, Rhog, Rictor, Rnd3, Rnf216, Rpl37 (PMID 24205000)
- Rplp2, Rprl2, Rps3a1, Rspo1, Scaf11, Scrib, Sec62, Secisbp2l, Sema4d, Sh3gl2, Shmt1, Slc35c1, Slc66a3, Slc7a1, Smad3, Smarca2, Smc3, Smchd1, Smoc1, Snx22, Son, Sorl1, Sox11, Sox8, Spin1, Spock3, Srp54a, Srp54c, Srrm2, Srrm3, Srsf1, Tanc1, Tap1, Tcp1, Tjp2, Tmem184c, Tnfaip8, Trio, Tsc2, Tshz3, Ttc28, Ube2d1, Urgcp, Usp9x, Vcam1, Vegfb, Wdfy3, Wipf1, Wnk1, Ywhag, Zbtb20, Zfp36l2, Zfp91 (PMID 24205000)
- Adra2b, Ak4, Aldoa, Aldoc, Ampd3, Angptl4, Ankrd37, Apold1, Appl2, Arg1, As3mt, Atp8b4, Bhlhe40, Bnip3, Bnip3l, C4bp, Ccng2, Ccr1, Ccr5, Cd72, Ch25h, Chst15, Clec4e, Clybl, Col14a1, Csnk1d, Cys1, Cysltr1, Cytip, Dsp, Egln3, Endog, Ero1a, Fabp4, Fam162a, Frmd3, G0s2, Galk1, Gbe1, Gpat2, Gpihbp1, Grhpr, Gys1, H2-Ab1, H2-Q2, H2-Q6, H2-Q7, Higd1a, Hilpda, Hk1, Htra3, Ier3, Igsf6, Il13ra1, Isg20, Jmjd6, Kcne3, Kcne4, Kdm3a, Kif21b, Krt19, Ldha, Ly6a, Mboat2, Mgarp, Mif, Mthfd1l, Mxi1, Ncam1, Ndrg2, Nt5e, P4ha1, P4ha2, Pafah1b3, Pdk1, Pdxp, Pfkfb3, Pfkl, Pfkp, Pgam1, Pgf, Pgk1, Pgp, Pkm, Ppp1r3b, Ppp1r3c, Prelid2, Prl2c2, Prl3a1, Prr15, Pygl, Raph1, Rarres2, Reep1, Rgs4, Rgs5, Rnf217, Samsn1, Serpinb2, Sik1, Slc16a3, Slc2a3, Slc4a4, Srd5a1, Srgn, Stc2, Syce2, Synpo2, Tbl2, Tent5a, Tfr2, Tlcd3a, Tmem45a, Tnfsf9, Tpi1, Txnip, Ugcg, Usp53, Vldlr, Wasl, Zbtb8b (PMID 20880076)
- Abhd5, Ackr1, Acsl1, Ago2, Alkbh5, Ank1, Arl2bp, Azin1, Bcl2l1, Bsdc1, Calcrl, Ccni, Cdkl1, Celf1, Cep76, Cops2, Crebbp, Csde1, Ctse, Ctsf, Dclre1b, Dcun1d1, Dmtn, Dnajb6, E2f2, Eif5, Endod1, Epb42, Ermap, Esco2, Fam117a, Fbxo30, Fbxo7, Foxo3, Foxo4, Gabarapl2, Galnt1, Ggps1, Ghitm, Gpbp1, Gpcpd1, Qtman, Hectd1, Hipk2, Ikzf5, Kdm7a, Kpna1, Larp1b, Luc7l2, Map4k5, Marchf5, Metap2, Mki67, Mpp2, Mthfd2, Mtmr3, Ncoa2, Ncor1, Nipa1, Nt5c3, Nudt4, Nxpe2, Osbpl1a, Otud5, Pbrm1, Phf8, Ppm1a, Ppm1b, Ppp1cb, Prdx2, Prnp, Psme4, Ptbp3, Pycr1, Ranbp10, Rb1, Rbm33, Rfk, Rmnd5a, Rnf11, Rnf14, Rnf20, Scoc, Sec23a, Selenok, Serinc1, Serinc3, Sh3glb1, Slc16a1, Slc16a10, Slc6a9, Smap1, Sp4, Spire1, Spop, Spta1, Tab3, Tax1bp1, Tbcel, Tceal8, Tes3-ps, Tfdp2, Tmcc2, Trim23, Trip12, Tspyl1, Tut7, Ube2e3, Ucp2, Usp15, Usp25, Usp40, Usp45, Wdr26, Yipf4, Yod1, Zbtb44, Zfand6 (PMID 22629407)
- Adipoq, Adrb3, Cidea, Cyc1, Lipe, Pck1, Pnpla2, Ppargc1a, Ppargc1b, Serpine1, Tfam, Ucp1 (PMID 23539316)
- Aoc1, Dbp, Hmox1, Nlgn3, Nr1d1, Pde4b, Pdgfb, Tgfbr2 (PMID 16373842)
- Fbxo32, Foxo1, Map1lc3b, Trim63 (PMID 23624791)
- Atp7a, Lox, Slc31a1 (PMID 24614111)
- Dll1, Hes1, Notch1 (PMID 24223152)
- Ece1, Ednra, Ednrb (PMID 21926265)
- Gsdmd, Il1b, Il6 (PMID 39038764)
- Hif1a, Slc37a4, Vegfa (PMID 19074414)
- Lgals3, Nppb, Selenbp1 (PMID 17193925)
- Nfe2l2, Nqo1, Phlpp2 (PMID 31610156)
- Tgfb1, Tgfb2, Tgfb3 (PMID 21531777)
- Agtr2, Ube2v2 (PMID 16769992)
- Angpt1, Slc2a1 (PMID 20412331)
- Entpd1, Slc29a1 (PMID 23437309)
- Esr2, Gper1 (PMID 24846829)
- Gapdh, Ndrg1 (PMID 10646848)
- Ace (PMID 25511041)
- Apln (PMID 17878221)
- Atf1 (PMID 18579531)
- Ca9 (PMID 19154183)
- Ccl2 (PMID 18436887)
- Cd36 (PMID 19640849)
- Cxcl12 (PMID 18227068)
- Edn1 (PMID 10939628)
- Edn2 (PMID 25203536)
- Egln1 (PMID 14686790)
- Epo (PMID 10756076)
- Mir20a (PMID 32720422)
- Mtf1 (PMID 22087877)
- Nox4 (PMID 19520921)
- Plau (PMID 12485432)
- Sgms2 (PMID 33111559)
- Sparc (PMID 28174749)
- Tnf (PMID 10878378)

The compound deficiency results in decreased expression of mRNA:
- Abcb11, Agbl1, Amy1, Anapc16, Apob, Armcx6, Asb3, Atf7ip2, Atp13a4, Bcl2a1a, Bcl2a1b, Bcl2a1d, Bpi, C1qa, Ca14, Casq2, Ccdc124, Ccdc38, Ccdc89, Cd247, Cd36, Cd86, Cdh17, Ceacam12, Chrnb3, Clec3b, Cox7a1, Cpn2, Csf2ra, Csn1s2b, Cx3cr1, Cyp2c55, Ddx28, Dmp1, Dnal4, Dppa4, Drap1, Dynlt1f, Fmo2, Garin4, Gck, Grap2, Grk1, Gsdmc3, Gvin1, H2-T23, H4c1, H4c12, H4c8, Hao1, Has1, Hoxa1, Hrnr, Hspa8, Ifnz, Igf1, Il12b, Klk1b5, Klra18, Lilra5, Lilra6, Lime1, Lrr1, Lyz2, Macc1, Matk, Mir195a, Mlycd, Mpeg1, Ms4a7, Muc13, Muc19, Muc4, Muc6, Mug1, Mug3-ps, Ndufa1, Pax6os1, Pik3cg, Prelid1, Prom2, Prpsap2, Ptma, Rab11b, Rab29, Ralb, Ramp2, Rpl4, Rps10, Rps18, Rps25, Rps7, Serpinb1c, Slamf1, Slc22a17, Slc22a2, Slc25a24, Slc27a5, Slc38a4, Slc6a13, Snhg8, Sppl3, Tarbp2, Tdpoz1, Tex261, Tnfrsf1a, Ttc5, Tyms, Tyrobp, Ushbp1, Vmn1r58, Wdr5b, Ypel2, Zpbp (PMID 24205000)
- Chmp6, Cnpy2, Commd7, Cox5a, Dnajc17, Dtwd1, Emc4, Manf, Mthfd1, Ndufab1, Nelfe, Nup43, Rdh14, Rpl7l1, Sys1, Tcf4, Tsen15, Ubfd1 (PMID 22629407)
- Arhgap19, Cth, Elovl6, Fbxl7, Fhod3, Hgf, Itga1, Kyat3, Lipg, Mbd1, Pank3, Rab38, Sh3bp5, Wnt9a (PMID 20880076)
- Cpt1b, Ppara, Ppargc1a, Rxra, Ucp2 (PMID 21113404)
- Adgre1, Ccl2, Il10, Tnf (PMID 23539316)
- Adipoq, Cebpa, Sod3 (PMID 20594416)
- Hif1a, Sod1, Sod2 (PMID 21382473)
- Lep, Plin2, Pparg (PMID 21531777)
- Gad1, Gad2 (PMID 29107683)
- Kdr, Vegfa (PMID 39038764)
- Abca1 (PMID 32720422)
- Ace2 (PMID 25511041)
- Calb1 (PMID 16373842)
- Cdx2 (PMID 38295844)
- Esr1 (PMID 24846829)
- Nqo1 (PMID 30096613)
- Pou5f1 (PMID 16814746)

The compound deficiency results in increased expression of protein:
- Alb, Crmp1, Gnb1, Hnrnpk, Lasp1, Mbp, Mtx2, Psma2, Sod2, Stip1, Vdac1 (PMID 25937538)
- Hes1, Il1b, Myd88, Nos2, Notch1, Rbpj, Rela, Tnf, Traf6 (PMID 24223152)
- Ece1, Edn1, Ednra, Ednrb (PMID 21926265)
- Atf6, Ddit3, Hspa5 (PMID 24680926)
- Entpd1, Nt5e, Slc29a1 (PMID 23437309)
- Atf1, Ucp3 (PMID 18579531)
- Atp7a, Slc31a1 (PMID 19351718)
- Casp1, Nlrp3 (PMID 39038764)
- Ccn2, Serpine1 (PMID 24657099)
- Ctnnb1, Myc (PMID 38295844)
- Cxcl12, Vegfa (PMID 21048024)
- Nedd4, Rpl3 (PMID 31325559)
- Nfe2l2, Phlpp2 (PMID 31610156)
- Trpc1, Trpc6 (PMID 30831131)
- Ace (PMID 25511041)
- Apln (PMID 17878221)
- Ccl2 (PMID 23043544)
- Ccr5 (PMID 20880076)
- Cp (PMID 15741220)
- Ctf1 (PMID 16507596)
- Epas1 (PMID 24503013)
- Esr2 (PMID 24846829)
- Fabp1 (PMID 24107419)
- Hif1a (PMID 10961998)
- Il6 (PMID 23539316)
- Kdm3a (PMID 20881000)
- Lox (PMID 24614111)
- Pparg (PMID 21113404)
- Sgms2 (PMID 33111559)
- Sorl1 (PMID 23486467)
- Tgfb1 (PMID 21531777)
- Trp53 (PMID 10951577)
- Vcam1 (PMID 25448280)

The compound deficiency affects the methylation of promoter:
- Aebp2, Apc, Atxn2, Cab39, Ca14, Casq2, Ccdc88a, Ccnd2, Cdkl5, CK137956, Cs, Cspg4, Ctnnbip1, Cybrd1, Dip2c, Dlg1, Dop1b, Dst, Eif4g1, Fxr1, Glrx5, Gse1, Hs6st3, Hspg2, Igf1, Igsf3, Lclat1, Lilra5, Limch1, Lrrc8d, Mbp, Mettl8, Naf1, Ncoa2, Pgp, Plcb1, Plcd3, Pml, Ppa1, Ppp1r12a, Psmd12, Ptpn12, Rab29, Rabgap1, Rictor, Rps10, Sec62, Sh3gl2, Smc3, Smchd1, Smoc1, Srp54a, Srsf1, Tanc1, Tshz3, Ttc28 (PMID 24205000)

The compound results in increased expression of mRNA:
- Angpt2, Apln, Dll4, Edn1, Edn2, Ednra, Ednrb (PMID 25203536)
- Ccl2, Icam1, Il1b, Il6, Mif, Sod2 (PMID 10781441)
- Ccl11, Ccl3, Ccl4, Cxcl2, Hcar2 (PMID 10027076)
- Cyba, Cybb, Nox4, Nppa, Nppb (PMID 35848756)
- Acta2, Cxcl1, Eln, Postn (PMID 22363622)
- Col1a1, Col1a2 (PMID 21439370)
- Cyp1a1, Mgst1 (PMID 23337360)
- Kcnab1, Nampt (PMID 25447406)
- Cyp1a2 (PMID 25703676)
- Cyp1b1 (PMID 29939353)
- Nqo1 (PMID 21745492)
- Pparg (PMID 22535284)
- Prdx6 (PMID 12851211)
- Tnf (PMID 24893714)

The compound deficiency results in decreased expression of protein:
- Aco2, Atp5f1a, Atp5f1b, Atp5f1d, Cfl1, Dbn1, Dpysl2, Dpysl3, Gapdhs, Glo1, Glud1, Gpd1l, Hspa5, Mdh1, Nefm, Pafah1b2, Ppp1ca, Psma7, Stxbp1, Tuba1a, Tubb2a, Ywhaz (PMID 25937538)
- Nfe2l2, Nqo1, Sod2 (PMID 30096613)
- Ccs, mt-Co1 (PMID 19351718)
- Ppargc1a, Sirt1 (PMID 21113404)
- Abca1 (PMID 32720422)
- Ace2 (PMID 25511041)
- Agtr1a (PMID 21825224)
- Cdx2 (PMID 38295844)
- Lep (PMID 23539316)
- Pparg (PMID 21531777)
- Pten (PMID 19520921)
- Sod1 (PMID 24657099)

The compound results in increased expression of protein:
- Atf6, Eif2ak3, Ern1 (PMID 32996202)
- Cyba, Cybb, Nox4 (PMID 35848756)
- Cyp1a1, Mgst1, Nqo1 (PMID 23337360)
- Edn2, Gfap, Vegfa (PMID 25203536)
- Ndufb8, Pln, Vdac1 (PMID 30529165)
- Bax, Tfrc (PMID 39110510)
- Cbs, Cth (PMID 27273718)
- Ccl2, Cxcl2 (PMID 11498801)
- Acta2 (PMID 23517783)
- Mif (PMID 23637810)
- Postn (PMID 22363622)
- Prdx6 (PMID 12851211)
- Sod2 (PMID 17010595)
- Tnni3 (PMID 25447406)

The compound deficiency affects the expression of mRNA:
- Adm, Aldoc, Anxa2, Atf3, Bhlhe40, Bnip3, Bnip3l, Ccn2, Cdkn1a, Cnn2, Eno2, Hk2, Itga4, Mcam, Mxi1, Pfkp, Pkp2, Sap30, Tmsb4x, Vegfa (PMID 17193925)
- Hmox1, Nfe2l2, Nqo1 (PMID 25448280)
- Cyp19a1 (PMID 28859903)

The compound results in decreased expression of protein:
- Bcl2, Fth1, Gpx4, Hmox1, Nfe2l2, Slc7a11 (PMID 39110510)
- Ahr, Kdr, Vegfa (PMID 26272953)
- Gpx1, Sod1, Sod2 (PMID 35848756)
- Kcna5, Sirt1 (PMID 25447406)
- Sdhb (PMID 30529165)

The compound results in decreased expression of mRNA:
- Kdr, Pecam1, Vegfa (PMID 22363622)
- Ahr, Cyp1a1 (PMID 26272953)
- Angpt4, Slc2a1 (PMID 23034257)
- Sirt1, Sod2 (PMID 35848756)
- Angptl4 (PMID 22535284)
- Ccl11 (PMID 9555576)
- Kcnab2 (PMID 25447406)

The compound deficiency affects the expression of protein:
- Agtr1a, Agtr2 (PMID 25511041)
- Bax, Bcl2 (PMID 24680926)
- Esr1, Pparg (PMID 28859903)
- Acta2 (PMID 20164382)
- Nfe2l2 (PMID 25448280)

The compound affects the expression of mRNA:
- Il1b, Il3, Il6, Sftpb, Tnf (PMID 9555576)
- Hpse, Vegfa (PMID 22956610)
- Selenos (PMID 18498015)

The compound deficiency results in increased phosphorylation of protein:
- Eif2a, Eif2ak3 (PMID 19041636)
- Atf1 (PMID 18579531)
- Myl9 (PMID 20164382)
- Nos3 (PMID 18436887)
- Smad2 (PMID 21531777)

The compound deficiency affects the localization of protein:
- Msn, Tjp1, Vasp (PMID 20164382)
- Atp7a (PMID 19351718)
- Hif1a (PMID 17878221)
- Ncf1 (PMID 18638544)

The compound results in increased expression of:
- Mir134, Mir21a, Mir214, Mir329, Mir34c (PMID 35848756)
- Gdf15 (PMID 28734801)

The compound results in increased secretion of protein:
- Il18, Il1b, Tnf (PMID 39110510)
- Il6, Vegfa (PMID 29939353)
- Muc5ac (PMID 30529165)

The compound deficiency results in increased activity of protein:
- Casp3 (PMID 24846829)
- Plau (PMID 12485432)
- Prkce (PMID 17087917)
- Rhoa (PMID 30831131)

The compound results in increased activity of protein:
- Cyp1a1, Cyp1a2 (PMID 21745492)
- Rela (PMID 30529165)
- Rhoa (PMID 21439370)

The compound deficiency affects the phosphorylation of protein:
- Akt1, Mapk1, Mapk3 (PMID 25448280)

The compound deficiency results in increased expression of:
- Ero1a, Ero1b (PMID 12752442)
- Ca9 (PMID 21361354)

The compound deficiency results in increased cleavage of protein:
- Casp12, Casp3 (PMID 24680926)
- Gsdmd (PMID 39038764)

The compound affects the expression of protein:
- Hpse, Vegfa (PMID 22956610)

The compound deficiency affects the localization of protein modified form:
- Notch1, Rela (PMID 24223152)

The compound deficiency results in decreased activity of protein:
- Sod1 (PMID 19351718)
- Sod2 (PMID 21382473)

The compound deficiency results in increased secretion of protein:
- Apln (PMID 17878221)

The compound results in increased cleavage of protein:
- Casp3 (PMID 39110510)

The compound deficiency affects the expression of protein alternative form:
- Esr1 (PMID 28859903)

The compound deficiency results in decreased phosphorylation of protein:
- Gsk3b (PMID 31610156)

The compound results in decreased expression of:
- Hif1a (PMID 28734801)

The compound results in decreased secretion of protein:
- Il10 (PMID 29939353)

The compound affects the localization of protein:
- Nfe2l2 (PMID 30529165)

The compound results in increased phosphorylation of protein:
- Stat3 (PMID 25203536)

Interactions in context:
- [NFE2L2 protein affects the susceptibility to the compound] which affects the expression of A4GALT mRNA (PMID 30529165)
- [NFE2L2 protein affects the susceptibility to the compound] which affects the expression of AAAS mRNA (PMID 30529165)
- [NFE2L2 protein affects the susceptibility to the compound] which affects the expression of AAMDC mRNA (PMID 30529165)
- [NFE2L2 protein affects the susceptibility to the compound] which affects the expression of AASS mRNA (PMID 30529165)
- MIR20A mRNA promotes the reaction [the compound deficiency results in decreased expression of ABCA1 mRNA] (PMID 32720422)
- MIR20A mRNA promotes the reaction [the compound deficiency results in decreased expression of ABCA1 protein] (PMID 32720422)
- [NFE2L2 protein affects the susceptibility to the compound] which affects the expression of ABCA3 mRNA (PMID 30529165)
- [NFE2L2 protein affects the susceptibility to the compound] which affects the expression of ABCA8A mRNA (PMID 30529165)
- [NFE2L2 protein affects the susceptibility to the compound] which affects the expression of ABCB1B mRNA (PMID 30529165)
- [NFE2L2 protein affects the susceptibility to the compound] which affects the expression of ABCC9 mRNA (PMID 30529165)
- the compound inhibits the reaction [the compound deficiency results in increased expression of ABHD5 mRNA] (PMID 22629407)
- [NFE2L2 protein affects the susceptibility to the compound] which affects the expression of ABI3BP mRNA (PMID 30529165)
- [NFE2L2 protein affects the susceptibility to the compound] which affects the expression of ABTB2 mRNA (PMID 30529165)
- [NFE2L2 protein affects the susceptibility to the compound] which affects the expression of ACAD11 mRNA (PMID 30529165)
- [NFE2L2 protein affects the susceptibility to the compound] which affects the expression of ACADM mRNA (PMID 30529165)
- Losartan inhibits the reaction [the compound deficiency results in increased expression of ACE protein] (PMID 25511041)
- Losartan inhibits the reaction [the compound deficiency results in decreased expression of ACE2 protein] (PMID 25511041)
- [NFE2L2 protein affects the susceptibility to the compound] which affects the expression of ACE2 mRNA (PMID 30529165)
- the compound inhibits the reaction [the compound deficiency results in increased expression of ACKR1 mRNA] (PMID 22629407)
- [NFE2L2 protein affects the susceptibility to the compound] which affects the expression of ACLY mRNA (PMID 30529165)
- [NFE2L2 protein affects the susceptibility to the compound] which affects the expression of ACOXL mRNA (PMID 30529165)
- [NFE2L2 protein affects the susceptibility to the compound] which affects the expression of ACSL1 mRNA (PMID 30529165)
- the compound inhibits the reaction [the compound deficiency results in increased expression of ACSL1 mRNA] (PMID 22629407)
- [NFE2L2 protein affects the susceptibility to the compound] which affects the expression of ACSS1 mRNA (PMID 30529165)
- [NFE2L2 protein affects the susceptibility to the compound] which affects the expression of ACSS2 mRNA (PMID 30529165)
- [NFE2L2 protein affects the susceptibility to the compound] which affects the expression of ACTA1 mRNA (PMID 30529165)
- 1,2-Dihydroxybenzene-3,5-Disulfonic Acid Disodium Salt inhibits the reaction [the compound results in increased expression of ACTA2 protein] (PMID 23517783)
- [POSTN gene mutant form results in decreased susceptibility to the compound] which results in decreased expression of ACTA2 mRNA (PMID 22363622)
- Y 27632 inhibits the reaction [the compound results in increased expression of ACTA2 protein] (PMID 23517783)
- [NFE2L2 protein affects the susceptibility to the compound] which affects the expression of ACTC1 mRNA (PMID 30529165)
- [NFE2L2 protein affects the susceptibility to the compound] which affects the expression of ACTN1 mRNA (PMID 30529165)
- [NFE2L2 protein affects the susceptibility to the compound] which affects the expression of ACTN2 mRNA (PMID 30529165)
- [sulforaphane affects the susceptibility to the compound] which affects the expression of ACTR1A mRNA (PMID 30529165)
- [NFE2L2 protein affects the susceptibility to the compound] which affects the expression of ACYP1 mRNA (PMID 30529165)
- [NFE2L2 protein affects the susceptibility to the compound] which affects the expression of ADA mRNA (PMID 30529165)
- [NFE2L2 protein affects the susceptibility to the compound] which affects the expression of ADAM22 mRNA (PMID 30529165)
- [NFE2L2 protein affects the susceptibility to the compound] which affects the expression of ADAM8 mRNA (PMID 30529165)
- [N-(oxo-5,6-dihydrophenanthridin-2-yl)-N,N-dimethylacetamide hydrochloride co-treated with [the compound deficiency co-treated with Blood Glucose deficiency]] results in increased expression of ADAMTS1 mRNA (PMID 19640911)
- [NFE2L2 protein affects the susceptibility to the compound] which affects the expression of ADAMTS2 mRNA (PMID 30529165)
- [NFE2L2 protein affects the susceptibility to the compound] which affects the expression of ADAMTS20 mRNA (PMID 30529165)
- [NFE2L2 protein affects the susceptibility to the compound] which affects the expression of ADAMTS4 mRNA (PMID 30529165)
- [NFE2L2 protein affects the susceptibility to the compound] which affects the expression of ADAMTS9 mRNA (PMID 30529165)
- [NFE2L2 protein affects the susceptibility to the compound] which affects the expression of ADAT2 mRNA (PMID 30529165)
- [NFE2L2 protein affects the susceptibility to the compound] which affects the expression of ADCK3 mRNA (PMID 30529165)
- [NFE2L2 protein affects the susceptibility to the compound] which affects the expression of ADCY7 mRNA (PMID 30529165)
- [NFE2L2 protein affects the susceptibility to the compound] which affects the expression of ADCY8 mRNA (PMID 30529165)
- [NFE2L2 protein affects the susceptibility to the compound] which affects the expression of ADGRG2 mRNA (PMID 30529165)
- [NFE2L2 protein affects the susceptibility to the compound] which affects the expression of ADGRG3 mRNA (PMID 30529165)
- [NFE2L2 protein affects the susceptibility to the compound] which affects the expression of ADGRG6 mRNA (PMID 30529165)
- [NFE2L2 protein affects the susceptibility to the compound] which affects the expression of ADM mRNA (PMID 30529165)
- [sulforaphane affects the susceptibility to the compound] which affects the expression of ADNP mRNA (PMID 30529165)
- [1,3-dipropyl-8-cyclopentylxanthine binds to and results in decreased activity of ADORA1 protein] which results in decreased susceptibility to the compound deficiency (PMID 23437309)
- [NFE2L2 protein affects the susceptibility to the compound] which affects the expression of ADORA2B mRNA (PMID 30529165)
- [NFE2L2 protein affects the susceptibility to the compound] which affects the expression of ADRB1 mRNA (PMID 30529165)
- [NFE2L2 protein affects the susceptibility to the compound] which affects the expression of ADRB3 mRNA (PMID 30529165)
- [NFE2L2 protein affects the susceptibility to the compound] which affects the expression of AEN mRNA (PMID 30529165)
- [NFE2L2 protein affects the susceptibility to the compound] which affects the expression of AFG2A mRNA (PMID 30529165)
- [NFE2L2 protein affects the susceptibility to the compound] which affects the expression of AGMO mRNA (PMID 30529165)
- [NFE2L2 protein affects the susceptibility to the compound] which affects the expression of AGO1 mRNA (PMID 30529165)
- the compound inhibits the reaction [the compound deficiency results in increased expression of AGO2 mRNA] (PMID 22629407)
- [NFE2L2 protein affects the susceptibility to the compound] which affects the expression of AGPAT5 mRNA (PMID 30529165)
- the compound deficiency results in increased expression of and results in increased secretion of AGT protein (PMID 25511041)
- Losartan inhibits the reaction [the compound deficiency results in increased expression of AGTR1 protein] (PMID 25511041)
- Losartan inhibits the reaction [the compound deficiency results in decreased expression of AGTR2 protein] (PMID 25511041)
- [sulforaphane affects the susceptibility to the compound] which affects the expression of AGTRAP mRNA (PMID 30529165)
- [NFE2L2 protein affects the susceptibility to the compound] which affects the expression of AHI1 mRNA (PMID 30529165)
- AHR gene mutant form results in increased susceptibility to the compound (PMID 23337360)
- AHR protein affects the reaction [the compound results in increased expression of CYP1A1 protein] (PMID 23337360)
- AHR protein affects the reaction [the compound results in increased expression of MGST1 protein] (PMID 23337360)
- AHR protein affects the reaction [the compound results in increased expression of NQO1 protein] (PMID 23337360)
- [NFE2L2 protein affects the susceptibility to the compound] which affects the expression of AHSP mRNA (PMID 30529165)
- [NFE2L2 protein affects the susceptibility to the compound] which affects the expression of AIF1L mRNA (PMID 30529165)
- [NFE2L2 protein affects the susceptibility to the compound] which affects the expression of AIMP2 mRNA (PMID 30529165)
- [NFE2L2 protein affects the susceptibility to the compound] which affects the expression of AK3 mRNA (PMID 30529165)
- [NFE2L2 protein affects the susceptibility to the compound] which affects the expression of AKAP12 mRNA (PMID 30529165)
- AKR1B1 protein promotes the reaction [the compound deficiency results in increased expression of TNF protein] (PMID 30682331)
- AKR1B1 protein promotes the reaction [the compound deficiency results in increased expression of VEGFA protein] (PMID 30682331)
- [NFE2L2 protein affects the susceptibility to the compound] which affects the expression of AKR1B8 mRNA (PMID 30529165)
- [NFE2L2 protein affects the susceptibility to the compound] which affects the expression of ALAS1 mRNA (PMID 30529165)
- [NFE2L2 protein affects the susceptibility to the compound] which affects the expression of ALAS2 mRNA (PMID 30529165)
- [NFE2L2 protein affects the susceptibility to the compound] which affects the expression of ALDH1A3 mRNA (PMID 30529165)
- [NFE2L2 protein affects the susceptibility to the compound] which affects the expression of ALDH1A7 mRNA (PMID 30529165)
- [NFE2L2 protein affects the susceptibility to the compound] which affects the expression of ALDH1L2 mRNA (PMID 30529165)
- [NFE2L2 protein affects the susceptibility to the compound] which affects the expression of ALDH6A1 mRNA (PMID 30529165)
- [sulforaphane affects the susceptibility to the compound] which affects the expression of ALG10B mRNA (PMID 30529165)
- [NFE2L2 protein affects the susceptibility to the compound] which affects the expression of ALG13 mRNA (PMID 30529165)
- [NFE2L2 protein affects the susceptibility to the compound] which affects the expression of ALG3 mRNA (PMID 30529165)
- [NFE2L2 protein affects the susceptibility to the compound] which affects the expression of ALKBH2 mRNA (PMID 30529165)
- the compound inhibits the reaction [the compound deficiency results in increased expression of ALKBH5 mRNA] (PMID 22629407)
- [NFE2L2 protein affects the susceptibility to the compound] which affects the expression of ALPL mRNA (PMID 30529165)
- the compound deficiency inhibits the reaction [LIF protein affects the reaction ALPL mRNA] (PMID 26723917)
- [NFE2L2 protein affects the susceptibility to the compound] which affects the expression of AMPD3 mRNA (PMID 30529165)
- [NFE2L2 protein affects the susceptibility to the compound] which affects the expression of ANAPC13 mRNA (PMID 30529165)
- [NFE2L2 protein affects the susceptibility to the compound] which affects the expression of ANAPC15 mRNA (PMID 30529165)
- [sulforaphane affects the susceptibility to the compound] which affects the expression of ANAPC4 mRNA (PMID 30529165)
- ARNT gene mutant form inhibits the reaction [the compound deficiency results in increased expression of ANGPT1 mRNA] (PMID 20412331)
- [NFE2L2 protein affects the susceptibility to the compound] which affects the expression of ANGPT1 mRNA (PMID 30529165)
- cyclo(Trp-Asp-Pro-Val-Leu) inhibits the reaction [the compound results in increased expression of ANGPT2 mRNA] (PMID 25203536)
- [NFE2L2 protein affects the susceptibility to the compound] which affects the expression of ANGPT2 mRNA (PMID 30529165)
- [NFE2L2 protein affects the susceptibility to the compound] which affects the expression of ANGPTL2 mRNA (PMID 30529165)
- [NFE2L2 protein affects the susceptibility to the compound] which affects the expression of ANGPTL4 mRNA (PMID 30529165)
- [NFE2L2 protein affects the susceptibility to the compound] which affects the expression of ANGPTL6 mRNA (PMID 30529165)
- [NFE2L2 protein affects the susceptibility to the compound] which affects the expression of ANGPTL8 mRNA (PMID 30529165)
- the compound inhibits the reaction [the compound deficiency results in increased expression of ANK1 mRNA] (PMID 22629407)
- [NFE2L2 protein affects the susceptibility to the compound] which affects the expression of ANKRD1 mRNA (PMID 30529165)
- [NFE2L2 protein affects the susceptibility to the compound] which affects the expression of ANKRD28 mRNA (PMID 30529165)
- [NFE2L2 protein affects the susceptibility to the compound] which affects the expression of ANKRD37 mRNA (PMID 30529165)
- [NFE2L2 protein affects the susceptibility to the compound] which affects the expression of ANKRD44 mRNA (PMID 30529165)
- [NFE2L2 protein affects the susceptibility to the compound] which affects the expression of ANKRD49 mRNA (PMID 30529165)
- [NFE2L2 protein affects the susceptibility to the compound] which affects the expression of ANKRD50 mRNA (PMID 30529165)
- [NFE2L2 protein affects the susceptibility to the compound] which affects the expression of ANTXR1 mRNA (PMID 30529165)
- [NFE2L2 protein affects the susceptibility to the compound] which affects the expression of ANTXR2 mRNA (PMID 30529165)
- [NFE2L2 protein affects the susceptibility to the compound] which affects the expression of ANXA3 mRNA (PMID 30529165)
- [NFE2L2 protein affects the susceptibility to the compound] which affects the expression of ANXA8 mRNA (PMID 30529165)
- Simvastatin inhibits the reaction [the compound deficiency results in increased expression of AOC1 mRNA] (PMID 16373842)
- [NFE2L2 protein affects the susceptibility to the compound] which affects the expression of AOX1 mRNA (PMID 30529165)
- [NFE2L2 protein affects the susceptibility to the compound] which affects the expression of AOX3 mRNA (PMID 30529165)
- [sulforaphane affects the susceptibility to the compound] which affects the expression of AP3M1 mRNA (PMID 30529165)
- [NFE2L2 protein affects the susceptibility to the compound] which affects the expression of APBB1 mRNA (PMID 30529165)
- [NFE2L2 protein affects the susceptibility to the compound] which affects the expression of APEX1 mRNA (PMID 30529165)
- cyclo(Trp-Asp-Pro-Val-Leu) inhibits the reaction [the compound results in increased expression of APLN mRNA] (PMID 25203536)
- HIF1A gene mutant form inhibits the reaction [the compound deficiency results in increased secretion of APLN protein] (PMID 17878221)
- Rotenone inhibits the reaction [the compound deficiency results in increased expression of APLN mRNA] (PMID 17878221)
- Rotenone inhibits the reaction [the compound deficiency results in increased expression of APLN protein] (PMID 17878221)
- [NFE2L2 protein affects the susceptibility to the compound] which affects the expression of APLNR mRNA (PMID 30529165)
- [NFE2L2 protein affects the susceptibility to the compound] which affects the expression of APOC1 mRNA (PMID 30529165)
- [NFE2L2 protein affects the susceptibility to the compound] which affects the expression of APOLD1 mRNA (PMID 30529165)
- [NFE2L2 protein affects the susceptibility to the compound] which affects the expression of APPL2 mRNA (PMID 30529165)
- [NFE2L2 protein affects the susceptibility to the compound] which affects the expression of APRT mRNA (PMID 30529165)
- [NFE2L2 protein affects the susceptibility to the compound] which affects the expression of APTX mRNA (PMID 30529165)
- [NFE2L2 protein affects the susceptibility to the compound] which affects the expression of AR mRNA (PMID 30529165)
- [NFE2L2 protein affects the susceptibility to the compound] which affects the expression of ARAP2 mRNA (PMID 30529165)
- [NFE2L2 protein affects the susceptibility to the compound] which affects the expression of AREG mRNA (PMID 30529165)
- [NFE2L2 protein affects the susceptibility to the compound] which affects the expression of ARG2 mRNA (PMID 30529165)
- [NFE2L2 protein affects the susceptibility to the compound] which affects the expression of ARHGAP42 mRNA (PMID 30529165)
- [NFE2L2 protein affects the susceptibility to the compound] which affects the expression of ARHGAP8 mRNA (PMID 30529165)
- [NFE2L2 protein affects the susceptibility to the compound] which affects the expression of ARHGEF15 mRNA (PMID 30529165)
- [NFE2L2 protein affects the susceptibility to the compound] which affects the expression of ARID1A mRNA (PMID 30529165)
- [NFE2L2 protein affects the susceptibility to the compound] which affects the expression of ARID2 mRNA (PMID 30529165)
- [NFE2L2 protein affects the susceptibility to the compound] which affects the expression of ARID5A mRNA (PMID 30529165)

Compound: Oxygen (MeSH D010100)
